MNXR186749: reaction in the MetaNetX namespace

Reaction: 12-ethyl-71-hydroxy-8-propylbacteriochlorophyllide c + 5'-deoxyadenosine + L-methionine = 12-ethyl-8-propylbacteriochlorophyllide c + S-adenosyl-L-methionine + H2O
Not balanced or not checked.

The same reaction in each source database:
- ModelSEED rxn46222: H2O + S-Adenosyl-L-methionine + 12-ethyl-8-propylbacteriochlorophyllide c = L-Methionine + H+ + 5'-Deoxyadenosine + 12-ethyl-71-hydroxy-8-propylbacteriochlorophyllide c
